Reaction: 2-amino-4-hydroxy-5-phosphonopentanoate (MNXM147370) + 2-Oxo-carboxylates (MNXM481104) = 2-keto-4-hydroxy-5-phosphopentanoate (MNXM147372) + L-Amino-Acids (MNXM527727)
Not balanced or not checked.
Compounds:
- 2-amino-4-hydroxy-5-phosphonopentanoate (MNXM147370; metacycM:CPD-16794), C5H11NO6P, charge -1, SMILES [NH3+]C(CC(O)CP(=O)([O-])O)C(=O)[O-]
- 2-Oxo-carboxylates (MNXM481104; seedM:cpd21904), C2O3*, charge -1, SMILES [*]C(=O)C(=O)[O-]
- 2-keto-4-hydroxy-5-phosphopentanoate (MNXM147372; metacycM:CPD-16788), C5H7O7P, charge -2, SMILES O=C([O-])C(=O)CC(O)CP(=O)([O-])O
- L-Amino-Acids (MNXM527727; seedM:cpd27352), C2H4NO2*, charge 0, SMILES [*][C@H]([NH3+])C(=O)[O-]

The same reaction in each source database:
- ModelSEED: L-Amino-Acids + 2-keto-4-hydroxy-5-phosphopentanoate = 2-Oxo-carboxylates + 2-amino-4-hydroxy-5-phosphonopentanoate

Names: 2-keto-4-hydroxy-5-phosphonopentanoate aminotransferase

Source identifiers: ModelSEED rxn44696
MetaNetX MNXR185882
